C24-acid (cpd16797) in ModelSEED biochemistry

Formed in:
- C24-CoA [outside] <=> C24-acid [inside] (rxn13161)
Consumed in:
- ATP + CoA + H+ + C24-acid <=> PPi + AMP + C24-CoA (rxn12945)